cichorine biosynthetic gene cluster (FunBGCs FBGC00212)

Organism: Aspergillus nidulans FGSC A4
Core enzymes: NR-PKS, NRPS-like

Genes, in cluster order
- cicH (ANIA_06449; CBF69449.1): cytochrome P450 monooxygenase CicH
- pkbA (ANIA_06448; CBF69451.1): polyketide synthase PkbA
- cicE (ANIA_06447; CBF69453.1): methyltransferase CicE
- cicD (ANIA_06446; CBF69456.1): transcription factor CicD
- cicC (ANIA_06445; CBF69458.1): glucose-methanol-choline family oxidoreductase CicC
- cicB (ANIA_06444; CBF69459.1): NRPS-like carboxylic acid reductase CicB
- cicA (ANIA_06443; CBF69461.1): ABC transporter CicA

References: PMID 24244835, doi:10.1039/C2MD20055D